MNXR121106: anthraniloyl-CoA anthraniloyltransferase

Reaction: malonyl-CoA (MNXM1106093) + anthraniloyl-CoA (MNXM1182) + H(+) (MNXM1) = CO2 (MNXM13) + (2-aminobenzoyl)acetyl-CoA (MNXM162336) + CoA (MNXM727276)
Mass and charge balanced.
Compounds:
- malonyl-CoA (MNXM1106093; chebi:57384), C24H33N7O19P3S, charge -5, SMILES CC(C)(COP(=O)([O-])OP(=O)([O-])OC[C@H]1O[C@@H](N2C=NC3=C2N=CN=C3N)[C@H](O)[C@@H]1OP(=O)([O-])[O-])[C@@H](O)C(=O)NCCC(=O)NCCSC(=O)CC(=O)[O-]
- anthraniloyl-CoA (MNXM1182; chebi:57331), C28H37N8O17P3S, charge -4, SMILES CC(C)(COP(=O)([O-])OP(=O)([O-])OC[C@H]1O[C@@H](N2C=NC3=C2N=CN=C3N)[C@H](O)[C@@H]1OP(=O)([O-])[O-])[C@@H](O)C(=O)NCCC(=O)NCCSC(=O)C1=CC=CC=C1N
- H(+) (MNXM1; mnx:PROTON), H, charge 1, SMILES [H+]
- CO2 (MNXM13; chebi:16526), CO2, charge 0, SMILES O=C=O
- (2-aminobenzoyl)acetyl-CoA (MNXM162336; chebi:131447), C30H39N8O18P3S, charge -4, SMILES CC(C)(COP(=O)([O-])OP(=O)([O-])OC[C@H]1O[C@@H](N2C=NC3=C2N=CN=C3N)[C@H](O)[C@@H]1OP(=O)([O-])[O-])[C@@H](O)C(=O)NCCC(=O)NCCSC(=O)CC(=O)C1=C(N)C=CC=C1
- CoA (MNXM727276; chebi:57287), C21H32N7O16P3S, charge -4, SMILES CC(C)(COP(=O)([O-])OP(=O)([O-])OC[C@H]1O[C@@H](N2C=NC3=C2N=CN=C3N)[C@H](O)[C@@H]1OP(=O)([O-])[O-])[C@@H](O)C(=O)NCCC(=O)NCCS
EC numbers: 2.3.1.262 (anthraniloyl-CoA anthraniloyltransferase)

The same reaction in each source database:
- KEGG R11588 (anthraniloyl-CoA anthraniloyltransferase): Anthraniloyl-CoA + Malonyl-CoA <=> (2-Aminobenzoyl)acetyl-CoA + CoA + CO2
- MetaCyc RXN-17710: anthraniloyl-CoA + malonyl-CoA + H+ => (2-aminobenzoyl)acetyl-CoA + CO2 + coenzyme A
- Rhea 50472: anthraniloyl-CoA + malonyl-CoA + H(+) = (2-aminobenzoyl)acetyl-CoA + CO2 + CoA
- SABIO-RK 15891: Malonyl-CoA + Anthraniloyl-CoA = Coenzyme A + CO2 + (2-Aminobenzoyl)acetyl-CoA
- ModelSEED rxn45231: H+ + Malonyl-CoA + Anthranilyl-CoA = CoA + CO2 + (2-aminobenzoyl)acetyl-CoA
